Bend6 (MGI:MGI:2444572)
Organism: Mus musculus
Type: Gene Ontology causal activity model

Annotated activities:
- Bend6 has chromatin binding; input Rbpj [direct assay: PMID 23571214]
- Bend6 acts causally upstream of or within negative regulation of Notch signaling pathway [direct assay: PMID 23571214]
- Bend6 acts causally upstream of or within positive regulation of neuron differentiation [mutant phenotype: PMID 23571214]
- Bend6 has transcription corepressor activity [sequence orthology: GO_REF:0000008]
Other statements:
- Bend6 (located in nucleus) [direct assay: PMID 23571214]